# 2-O-(beta-D-Mannosyl)-bis(myo-inositol) 1,3'-phosphate
KEGG compound C22090
Also called: 2-(O-beta-D-Mannosyl)-di-myo-inositol-1,3'-phosphate; MDIP

[Properties]
  Formula: C18H33O19P
  Exact mass: 584.1354
  Mol weight: 584.42

[Reactions]
  GDP-mannose + Bis(myo-inositol) 1,3'-phosphate <=> GDP + 2-O-(beta-D-Mannosyl)-bis(myo-inositol) 1,3'-phosphate (R12339, EC 2.4.1.361)
  GDP-mannose + 2-O-(beta-D-Mannosyl)-bis(myo-inositol) 1,3'-phosphate <=> GDP + 2-O-(beta-D-Mannosyl-(1->2)-beta-D-mannosyl)-bis(myo-inositol) 1,3'-phosphate (R12340, EC 2.4.1.361)

[Cross-references]
  PubChem: 384585148
